Organism: Schizosaccharomyces pombe
Source: Gene Ontology annotations (PomBase)

Activated targets (1):
- mcs6 (SPBC19F8.07), transcription factor TFIIH associated cyclin-dependent protein kinase Mcs6: target of protein serine/threonine kinase activator activity, experiment, during or as part of positive regulation of transcription initiation by RNA polymerase II, PMID 10226032; target of cyclin-dependent protein serine/threonine kinase activator activity, direct assay, PMID 15829570; target of cyclin-dependent protein serine/threonine kinase activator activity, direct assay, PMID 8557037

Protein: mcs2
Regulator gene: SPBP16F5.02, transcription factor TFIIH complex cyclin Mcs2
